Murein Biosynthesis in Shigella boydii CDC 3083-94
Subsystem of iSbBS512_1146, a genome-scale metabolic model of Shigella boydii CDC 3083-94. It holds 15 reactions and 10 genes.

reaction | equation | compartment | EC | gene rule | PMID
Murein polymerizing transglycosylase | 2 Undecaprenyl-diphospho-N-acetylmuramoyl-(N-acetylglucosamine)-L-ala-D-glu-meso-2,6-diaminopimeloyl-D-ala-D-ala [cytosol] -> 2 H+ [cytosol] + Two linked disacharide pentapeptide murein units (uncrosslinked, middle of chain) [periplasm] + 2 Undecaprenyl diphosphate [cytosol] | several | - | (mrcA [SbBS512_E3773] and mviN [SbBS512_E2257]) or (mrcB [SbBS512_E0140] and mviN [SbBS512_E2257]) or (mviN [SbBS512_E2257] and pbpC [SbBS512_E2894]) | -
Murein crosslinking transpeptidase 1B:(A2pm->A2pm) (periplasm) | Two linked disacharide pentapeptide murein units (uncrosslinked, middle of chain) -> D-Alanyl-D-alanine + Two disacharide linked murein units, pentapeptide corsslinked tripeptide (A2pm->A2pm) (middle of chain) | periplasm | - | mrcB [SbBS512_E0140] or mrcA [SbBS512_E3773] | -
Murein L,D-carboxypeptidase (murein5px3p) (periplasm) | H2O + Two disacharide linked murein units, pentapeptide corsslinked tripeptide (A2pm->A2pm) (middle of chain) -> D-Alanyl-D-alanine + Two disacharide linked murein units, tripeptide crosslinked tripeptide (A2pm->A2pm) (middle of chain) | periplasm | 3.4.17.13 | - | -
Murein D,D-carboxypeptidase (murein5p5p) (periplasm) | H2O + Two linked disacharide pentapeptide murein units (uncrosslinked, middle of chain) -> D-Alanine + Two linked disacharide pentapeptide and tetrapeptide murein units (uncrosslinked, middle of chain) | periplasm | 3.4.16.4 | dacA [SbBS512_E0619] or dacB [SbBS512_E3588] or dacC [SbBS512_E2506] or SbBS512_E1225 | -
Murein D,D-carboxypeptidase (murein5p4p) (periplasm) | H2O + Two linked disacharide pentapeptide and tetrapeptide murein units (uncrosslinked, middle of chain) -> D-Alanine + Two linked disacharide tetrapeptide murein units (uncrosslinked, middle of chain) | periplasm | 3.4.16.4 | dacA [SbBS512_E0619] or dacB [SbBS512_E3588] or dacC [SbBS512_E2506] or SbBS512_E1225 | -
Murein L,D-carboxypeptidase (murein4p4p) (periplasm) | H2O + Two linked disacharide tetrapeptide murein units (uncrosslinked, middle of chain) -> D-Alanine + Two linked disacharide tetrapeptide and tripeptide murein units (uncrosslinked, middle of chain) | periplasm | 3.4.17.13 | - | -
Murein L,D-carboxypeptidase (murein4p3p) (periplasm) | H2O + Two linked disacharide tetrapeptide and tripeptide murein units (uncrosslinked, middle of chain) -> D-Alanine + Two linked disacharide tripeptide murein units (uncrosslinked, middle of chain) | periplasm | 3.4.17.13 | - | -
Murein crosslinking transpeptidase 1A:(A2pm->D-ala) (periplasm) | Two linked disacharide pentapeptide murein units (uncrosslinked, middle of chain) -> D-Alanine + Two disacharide linked murein units, pentapeptide crosslinked tetrapeptide (A2pm->D-ala) (middle of chain) | periplasm | - | ftsI [SbBS512_E0077] or mrdA [SbBS512_E0616] or mrcB [SbBS512_E0140] or mrcA [SbBS512_E3773] | -
Murein L,D-carboxypeptidase (murein5px4p) (periplasm) | H2O + Two disacharide linked murein units, pentapeptide crosslinked tetrapeptide (A2pm->D-ala) (middle of chain) -> D-Alanyl-D-alanine + Two disacharide linked murein units, tripeptide crosslinked tetrapeptide (A2pm->D-ala) (middle of chain) | periplasm | 3.4.17.13 | - | -
Murein D,D-carboxypeptidase (murein5px4p) (periplasm) | H2O + Two disacharide linked murein units, pentapeptide crosslinked tetrapeptide (A2pm->D-ala) (middle of chain) -> D-Alanine + Two disacharide linked murein units, tetrapeptide corsslinked tetrapeptide (A2pm->D-ala) (middle of chain) | periplasm | 3.4.16.4 | dacA [SbBS512_E0619] or dacB [SbBS512_E3588] or dacC [SbBS512_E2506] or SbBS512_E1225 | -
Murein L,D-carboxypeptidase (murein5p5p) (periplasm) | H2O + Two linked disacharide pentapeptide murein units (uncrosslinked, middle of chain) -> D-Alanyl-D-alanine + Two linked disacharide pentapeptide and tripeptide murein units (uncrosslinked, middle of chain) | periplasm | 3.4.17.13 | - | -
Murein D,D-carboxypeptidase (murein5p3p) (periplasm) | H2O + Two linked disacharide pentapeptide and tripeptide murein units (uncrosslinked, middle of chain) -> D-Alanine + Two linked disacharide tetrapeptide and tripeptide murein units (uncrosslinked, middle of chain) | periplasm | 3.4.16.4 | dacA [SbBS512_E0619] or dacB [SbBS512_E3588] or dacC [SbBS512_E2506] or SbBS512_E1225 | -
Murein polymerizing transglycosylase 2 (three linked units) | Two linked disacharide pentapeptide murein units (uncrosslinked, middle of chain) [periplasm] + Undecaprenyl-diphospho-N-acetylmuramoyl-(N-acetylglucosamine)-L-ala-D-glu-meso-2,6-diaminopimeloyl-D-ala-D-ala [cytosol] -> H+ [cytosol] + Three linked disacharide pentapeptide murein units (uncrosslinked, middle of chain) [periplasm] + Undecaprenyl diphosphate [cytosol] | several | - | (mrcA [SbBS512_E3773] and mviN [SbBS512_E2257]) or (mrcB [SbBS512_E0140] and mviN [SbBS512_E2257]) or (mviN [SbBS512_E2257] and pbpC [SbBS512_E2894]) | -
Murein crosslinking transpeptidase 1A:(A2pm->D-ala) (periplasm) | Three linked disacharide pentapeptide murein units (uncrosslinked, middle of chain) -> 2 D-Alanine + Three disacharide linked murein units (pentapeptide crosslinked tetrapeptide (A2pm->D-ala) tetrapeptide corsslinked tetrapeptide (A2pm->D-ala)) (middle of chain) | periplasm | - | ftsI [SbBS512_E0077] or mrdA [SbBS512_E0616] or mrcA [SbBS512_E3773] or mrcB [SbBS512_E0140] | -
Murein D,D-carboxypeptidase (murein5px4px4p) (periplasm) | H2O + Three disacharide linked murein units (pentapeptide crosslinked tetrapeptide (A2pm->D-ala) tetrapeptide corsslinked tetrapeptide (A2pm->D-ala)) (middle of chain) -> D-Alanine + Three disacharide linked murein units (tetrapeptide crosslinked tetrapeptide (A2pm->D-ala) & tetrapeptide corsslinked tetrapeptide (A2pm->D-ala)) (middle of chain) | periplasm | 3.4.16.4 | dacA [SbBS512_E0619] or dacB [SbBS512_E3588] or dacC [SbBS512_E2506] or SbBS512_E1225 | -

Genes: mrcB, mrcA, ftsI, mrdA, dacA, dacB, dacC, SbBS512_E1225, mviN, pbpC